SynGO synapse annotation of Grik1
Organism: Rattus norvegicus
Type: Gene Ontology causal activity model
Rationale: Immuno EM in afferent terminals of rat DRG. 8/9/2017 Pim - Based on the known transmembrane topology of the protein, the "integral component of ... membrane" term was chosen. - Afferent input into DRG is known to be glutamatergic. Experimental description: All animals were treated according to the guidelines of the Institutional Animal Care and Use Committee (IACUC) of the University of North Carolina. Sprague-Dawley rats (200-300 g, Charles River, Raleigh, NC) were deeply anesthetized with sodium pentobarbital (60 mg/kg, i.p.) and perfused through the heart with 100 ml normal saline, containing 500U heparin sodium at room temperature, followed by either 1 or 4% paraformaldehyde (PF) in phosphate buffer (PB, 0.1 M, pH 7.4). Lumbar segments of spinal cord and L4 DRG were removed and post-fixed for 2 h at 4 8C in the fixative used for perfusion. Blocks of spinal cord were embedded in agar, cut transversely at 70 mm on a Vibratome and stored in PB at 4 8C for up to 2 days before processing. The L4 DRG were cryoprotected in 30% sucrose in PB overnight at 4 8C, embedded in Tissue-Tek O.C.T. compound (Sakura Finetek, Torrance, CA), and sectioned on a cryostat at 15 mm. Every 6th section was thaw-mounted onto pre-cleaned slides and stored at K20 8C.

Annotated activities:
1. activity of Grik1 [PMID 16360275]
   occurs in: presynaptic membrane (part of glutamatergic synapse (part of dorsal root ganglion)) [PMID 16360275]

Gene products: Grik1